FECH (Homo sapiens): relations recorded in PANTHER
Pathway Commons derived these pairs by rule from the database's reactions. Any PMIDs belong to those reactions, and may not test the pair.

FECH catalyses a step that precedes the step catalysed by COX10 [PMID 3327432, 8078902, 8276824, 9177788, 11175906, 12928484 and 1 more].